defibrotide
organism not stated, Comparative Toxicogenomics Database, MeSH C036901

Effects on cell and tissue processes:
- defibrotide inhibits the reaction [Calcimycin results in increased neutrophil activation], in Neutrophils (PMID 3667109)
- Theophylline inhibits the reaction [defibrotide inhibits the reaction [Calcimycin results in increased neutrophil activation]], in Neutrophils (PMID 3667109)
